Reaction: NAD+ + Glycol <-> NADH + H+ + Glycolaldehyde (SABIO-RK)

Escherichia coli: glycerol dehydrogenase (EC 1.1.1.6).
  NADH + Glycolaldehyde + H+ => Glycol + NAD+; rate law Michaelis-Menten; recombinant; pH 7, 25 °C; concentration(Glycolaldehyde) 0.0001 to 0.01 M, kcat/Km(Glycolaldehyde) 3.73e+04 M^-1 s^-1, concentration(unknown compound) 0.002 mg/ml, Km(Glycolaldehyde) 0.00085 M, kcat 31.7 s^-1, concentration(NADH) 0.0001 M
Homo sapiens: alcohol dehydrogenase (EC 1.1.1.1), ADH1B (P00325). Source: Kinetic properties of human liver alcohol dehydrogenase: oxidation of alcohols by class I isoenzymes (PMID 6342669).
  NAD+ + Glycol => Glycolaldehyde + NADH; tissue liver; rate law Michaelis-Menten; pH 10, 25 °C; concentration(NAD+) 0.0024 M, kcat 0.1167 s^-1, kcat/Km(Glycol) 90 M^-1 s^-1, Km(Glycol) 0.013 M
Homo sapiens: alcohol dehydrogenase (EC 1.1.1.1), ADH1B (P00325), ADH1C (P00326), ADH1B (P00325). Source: Kinetic properties of human liver alcohol dehydrogenase: oxidation of alcohols by class I isoenzymes (PMID 6342669).
  Glycol + NAD+ => NADH + Glycolaldehyde; tissue liver; rate law Michaelis-Menten; pH 10, 25 °C; kcat 0.8333 s^-1, Km(Glycol) 0.22 M, concentration(NAD+) 0.0024 M, kcat/Km(Glycol) 3.333 M^-1 s^-1
Homo sapiens: alcohol dehydrogenase (EC 1.1.1.1), ADH1B (P00325), ADH1C (P00326), ADH1C (P00326). Source: Kinetic properties of human liver alcohol dehydrogenase: oxidation of alcohols by class I isoenzymes (PMID 6342669).
  Glycol + NAD+ => Glycolaldehyde + NADH; tissue liver; rate law Michaelis-Menten; pH 10, 25 °C; concentration(NAD+) 0.0024 M, kcat 0.9167 s^-1, kcat/Km(Glycol) 25 M^-1 s^-1, Km(Glycol) 0.036 M
Homo sapiens: alcohol dehydrogenase (EC 1.1.1.1), ADH1C (P00326). Source: Kinetic properties of human liver alcohol dehydrogenase: oxidation of alcohols by class I isoenzymes (PMID 6342669).
  Glycol + NAD+ => Glycolaldehyde + NADH; tissue liver; rate law Michaelis-Menten; pH 10, 25 °C; kcat/Km(Glycol) 25 M^-1 s^-1, kcat 1.417 s^-1, Km(Glycol) 0.057 M, concentration(NAD+) 0.0024 M
  Glycol + NAD+ => Glycolaldehyde + NADH; tissue liver; rate law Michaelis-Menten; pH 10, 25 °C; kcat/Km(Glycol) 33.33 M^-1 s^-1, Km(Glycol) 0.032 M, kcat 1.1 s^-1, concentration(NAD+) 0.0024 M
Homo sapiens: alcohol dehydrogenase (EC 1.1.1.1), ADH1A (P07327), ADH1B (P00325), ADH1B (P00325). Source: Kinetic properties of human liver alcohol dehydrogenase: oxidation of alcohols by class I isoenzymes (PMID 6342669).
  NAD+ + Glycol => NADH + Glycolaldehyde; tissue liver; rate law Michaelis-Menten; pH 10, 25 °C; Km(Glycol) 0.047 M, kcat/Km(Glycol) 16.67 M^-1 s^-1, concentration(NAD+) 0.0024 M, kcat 0.8333 s^-1
Homo sapiens: alcohol dehydrogenase (EC 1.1.1.1), ADH1A (P07327), ADH1C (P00326), ADH1A (P07327). Source: Kinetic properties of human liver alcohol dehydrogenase: oxidation of alcohols by class I isoenzymes (PMID 6342669).
  NAD+ + Glycol => NADH + Glycolaldehyde; tissue liver; rate law Michaelis-Menten; pH 10, 25 °C; Km(Glycol) 0.05 M, kcat 1.2 s^-1, kcat/Km(Glycol) 23.33 M^-1 s^-1, concentration(NAD+) 0.0024 M
Homo sapiens: alcohol dehydrogenase (EC 1.1.1.1), ADH4 (P08319). Source: Physical and enzymatic properties of a class II alcohol dehydrogenase isozyme of human liver: pi-ADH (PMID 6397223).
  Glycol + NAD+ => Glycolaldehyde + NADH; tissue liver; pH 10, 25 °C; kcat 0.75 s^-1, Km(Glycol) 0.29 M, concentration(NAD+) 0.0024 M, kcat/Km(Glycol) 3.333 M^-1 s^-1
Ovis aries: L-iditol 2-dehydrogenase (EC 1.1.1.14), SORD (P07846). Source: Substrate specificity of sheep liver sorbitol dehydrogenase (PMID 9461546).
  NAD+ + Glycol => Glycolaldehyde + NADH + H+; tissue liver; pH 7.4, 23.5 °C; concentration(NAD+) 0.001 M, Km(Glycol) 6 M, kcat 0.25 s^-1, kcat/Km(Glycol) 42 M^-1 s^-1, concentration(Glycol) 1.2 to 30 M
  Glycol + NAD+ => NADH + H+ + Glycolaldehyde; tissue liver; pH 9.9, 23.5 °C; Km(Glycol) 3.8 M, kcat/Km(Glycol) 660 M^-1 s^-1, kcat 2.5 s^-1, concentration(NAD+) 0.001 M